Reaction: Novobiocic acid analog + dTDP-L-noviose <-> dTDP + Desmethyl descarbamoyl novobiocin analog (SABIO-RK)

Streptomyces niveus: L-noviosyl transferase (EC 2.4.1.302), novM (Q9L9F5). Source: Mass spectrometric characterization of a three-enzyme tandem reaction for assembly and modification of the novobiocin skeleton (PMID 15218104).
  dTDP-L-noviose + Novobiocic acid analog => dTDP + Desmethyl descarbamoyl novobiocin analog; rate law Sequential Bi Bi; pH 6; concentration(Novobiocic acid analog) 5e-06 to 8e-05 M, kcat/Km(Novobiocic acid analog) 5.5e+05 ± 3.333e+04 M^-1 s^-1, kcat 4.833 ± 0.5 s^-1, concentration(dTDP-L-noviose) 0.0001 M, Km(Novobiocic acid analog) 8.6e-06 ± 3e-07 M